MNXR100182: Glucomannan transport via ABC system

Reaction: Glucomannan (n=4 repeat units, glc beta-1,4 man) [side 1] + H(+) [side 1] + ADP [side 1] + phosphate [side 1] = Glucomannan (n=4 repeat units, glc beta-1,4 man) [side 2] + ATP [side 1] + H2O [side 1]
Mass and charge balanced. Transport between compartments.

The same reaction in each source database:
- BiGG GLCMAN4abc (Glucomannan transport via ABC system): ADP C10H12N5O10P2 [cytosol] + H+ [cytosol] + Phosphate [cytosol] + Glucomannan (n=4 repeat units, glc beta-1,4 man) [cytosol] = ATP C10H12N5O13P3 [cytosol] + H2O H2O [cytosol] + Glucomannan (n=4 repeat units, glc beta-1,4 man) [extracellular]
